Il7r (interleukin 7 receptor)
Mus musculus, PhosphoSitePlus regulatory sites

Protein type: Membrane protein, integral; Receptor, cytokine
UniProt: P16872

Modified sites with a known effect (1):
- Y449 phosphorylation: VLNQEEAyVTMSSFY | function: phosphorylation | process: translation, altered; cell growth, induced; cell differentiation, induced; apoptosis, inhibited; transcription, induced; signaling pathway regulation; transcription, altered | note: induces STAT5 phosphorylation; PI3K/STAT5 signaling, Regulates TCF1 expression and T cell development; induce phosphorylation of STAT5 and Akt, regulates STAT5 and PI3/Akt pathways; Proteomics analysis of WT and Y449F IL7R shows that various proteins are effected (both upregulated and downregulated differences).  Not specified whether they are transcriptional or translational effects.  For example, GIMAP4, Annexin A6, STAT1, CDC42 were downregulated. BIT1 and FKBP51 were upregulated in the mutant. | PMID 15226449; 17602185; 25143441; 31924648; 35021100
